NANOS3
Organism: Homo sapiens
Identifier: P60323
Protein name: Nanos homolog 3

Regulation collected from pathway and interaction resources:
1. CNOT1+CNOT10+CNOT11+CNOT2+CNOT3+CNOT4+CNOT6+CNOT6L+CNOT7+CNOT8+CNOT9+TNKS1BP1 complex inhibits NANOS3 [SIGNOR; PMID 31320642]
2. POU5F1+SOX17 complex induces transcription of NANOS3 [SIGNOR; PMID 31583686]
3. CNOT1+CNOT10+CNOT11+CNOT2+CNOT3+CNOT4+CNOT6+CNOT6L+CNOT7+CNOT8+CNOT9+TNKS1BP1 complex represses the mRNA of NANOS3 [SIGNOR; PMID 31320642]
4. Binding partners, no direction known: CNOT1 [ELM, LMPID; PMID 24736845]

Intercellular roles and location: intracellular